EC 2.1.1.100, protein-S-isoprenylcysteine O-methyltransferase (SABIO-RK enzyme)
Other names: S-adenosyl-L-methionine:protein-C-terminal-S-farnesyl-L-cysteine O-methyltransferase; farnesyl cysteine C-terminal methyltransferase; farnesyl-protein carboxymethyltransferase; protein C-terminal farnesylcysteine O-methyltransferase; farnesylated protein C-terminal O-methyltransferase; isoprenylated protein methyltransferase; prenylated protein methyltransferase; protein S-farnesylcysteine C-terminal methyltransferase; S-farnesylcysteine methyltransferase; prenylcysteine carboxylmethyltransferase [misleading]; prenylcysteine carboxymethyltransferase [misleading]; prenylcysteine methyltransferase
Class: Transferases > Transferring one-carbon groups > Methyltransferases

Reactions measured:
- S-Adenosyl-L-methionine + Protein C-terminal S-farnesyl-L-cysteine <-> S-Adenosyl-L-homocysteine + Protein C-terminal S-farnesyl-L-cysteine methyl ester
- S-Adenosyl-L-methionine + S-trans-Geranyl-Leu-Ala-Arg-Tyr-Lys-Cys <-> S-Adenosyl-L-homocysteine + S-trans-Geranyl-Leu-Ala-Arg-Tyr-Lys-Cys methyl ester
- S-Adenosyl-L-methionine + S-trans,trans-Farnesyl-Leu-Ala-Arg-Tyr-Lys-Cys <-> S-Adenosyl-L-homocysteine + S-trans,trans-Farnesyl-Leu-Ala-Arg-Tyr-Lys-Cys methyl ester
- S-Adenosyl-L-methionine + S-all-trans-Geranylgeranyl-Leu-Ala-Arg-Tyr-Lys-Cys <-> S-Adenosyl-L-homocysteine + S-all-trans-Geranylgeranyl-Leu-Ala-Arg-Tyr-Lys-Cys methyl ester
- S-Adenosyl-L-methionine + S-Octyl-Leu-Ala-Arg-Tyr-Lys-Cys <-> S-Adenosyl-L-homocysteine + S-Octyl-Leu-Ala-Arg-Tyr-Lys-Cys methyl ester
- S-Adenosyl-L-methionine + S-Decyl-Leu-Ala-Arg-Tyr-Lys-Cys <-> S-Adenosyl-L-homocysteine + S-Decyl-Leu-Ala-Arg-Tyr-Lys-Cys methyl ester
- S-Adenosyl-L-methionine + S-Tridecyl-Leu-Ala-Arg-Tyr-Lys-Cys <-> S-Adenosyl-L-homocysteine + S-Tridecyl-Leu-Ala-Arg-Tyr-Lys-Cys methyl ester
- S-Adenosyl-L-methionine + S-Pentadecyl-Leu-Ala-Arg-Tyr-Lys-Cys <-> S-Adenosyl-L-homocysteine + S-Pentadecyl-Leu-Ala-Arg-Tyr-Lys-Cys methyl ester
- S-Adenosyl-L-methionine + N-Acetyl-S-trans,trans-farnesyl-L-cysteine <-> S-Adenosyl-L-homocysteine + N-Acetyl-S-trans,trans-farnesyl-L-cysteine methyl ester
- S-Adenosyl-L-methionine + N-Acetyl-S-all-trans-geranylgeranyl-L-cysteine <-> S-Adenosyl-L-homocysteine + N-Acetyl-S-all-trans-geranylgeranyl-L-cysteine methyl ester
- S-Adenosyl-L-methionine + N-Acetyl-S-trans-geranyl-L-cysteine <-> S-Adenosyl-L-homocysteine + N-Acetyl-S-trans-geranyl-L-cysteine methyl ester
- S-Adenosyl-L-methionine + N-Acetyl-S-3,3-dimethylallyl-L-cysteine <-> S-Adenosyl-L-homocysteine + N-Acetyl-S-3,3-dimethylallyl-L-cysteine methyl ester
- S-Adenosyl-L-methionine + N-Acetyl-S-trans,trans-farnesyl-D-cysteine <-> S-Adenosyl-L-homocysteine + N-Acetyl-S-trans,trans-farnesyl-D-cysteine methyl ester